A lipid-related gene of Macaca mulatta (LIPID MAPS Proteome Database).

Similarity: Belongs to the G-protein coupled receptor 1 family.
KEGG pathways: cAMP signaling pathway
GO function: G-protein coupled receptor activity (IEA)
GO process: cellular response to fatty acid (IEA)
GO component: integral component of membrane (IEA); plasma membrane (IEA)
Domains: GPCR, rhodopsin-like, 7TM; G protein-coupled receptor 40-related receptor; G protein-coupled receptor, rhodopsin-like

The entry described above is FFAR2, free fatty acid receptor 2 (Macaca mulatta).